L-tartrate dehydratase complex
Organism: Escherichia coli K-12
Complex Portal accession: CPX-5912
Assembly: Heterotetramer

Oxygen-labile stereospecific enzyme which participates in glyoxylate and dicarboxylate metabolism by catalysing the breakdown of (R,R)-tartrate to oxaloacetate and H2O.

Gene Ontology: L(+)-tartrate dehydratase activity (GO:0008730); tartrate catabolic process (GO:1901276); catalytic complex (GO:1902494)

Components:
iron-sulfur cluster (CHEBI:30408)
ttdA (L(+)-tartrate dehydratase subunit alpha, UniProt P05847), 2 copies
ttdB (L(+)-tartrate dehydratase subunit beta, UniProt P0AC35), 2 copies

EC: 4.2.1.32
Rhea reactions: RHEA:15413
Evidence: biological system reconstruction evidence based on inference from background scientific knowledge used in manual assertion (ECO:0005547)
References: PMID 8371115